A compound

## Properties
- Formula: C25H42O3
- Exact mass: 390.3134
- Mol weight: 390.60

## Reactions
- ATP + this compound <=> Diphosphate + 19-(4-Hydroxyphenyl)nonadecanoyl adenylate (R11538, EC 6.2.1.51)
- ATP + this compound + Acyl-carrier protein <=> AMP + Diphosphate + 19-(4-Hydroxyphenyl)nonadecanoyl-[acp] (R11924, EC 6.2.1.51)

Name of this compound: 19-(4-Hydroxyphenyl)nonadecanoate
KEGG compound C21448

## Cross-references
- PubChem: 329728071
